Pathway: L-histidine biosynthesis
Organism: Phocaeicola vulgatus (strain ATCC 8482 / DSM 1447 / JCM 5826 / CCUG 4940 / NBRC 14291 / NCTC 11154) (Bacteroides vulgatus)

Class: Amino-acid biosynthesis

Sub-pathway: L-histidine from 5-phospho-alpha-D-ribose 1-diphosphate
Step 1 of 9: ATP phosphoribosyltransferase, gene hisG (BVU_2361), UniProt A6L2V6, EC 2.4.2.17
  1-(5-phospho-beta-D-ribosyl)-ATP + diphosphate = 5-phospho-alpha-D-ribose 1-diphosphate + ATP [RHEA:18473]
  Cofactors: Mg(2+)
  Regulation: Feedback inhibited by histidine.
  Location: Cytoplasm
  Function: Catalyzes the condensation of ATP and 5-phosphoribose 1-diphosphate to form N'-(5'-phosphoribosyl)-ATP (PR-ATP). Has a crucial role in the pathway because the rate of histidine biosynthesis seems to be controlled primarily by regulation of HisG enzymatic activity.
  Evidence for the pathway: by sequence model
Step 4 of 9: 1-(5-phosphoribosyl)-5-[(5-phosphoribosylamino)methylideneamino] imidazole-4-carboxamide isomerase, gene hisA (BVU_3852), UniProt A6L6Z1, EC 5.3.1.16
  1-(5-phospho-beta-D-ribosyl)-5-[(5-phospho-beta-D-ribosylamino)methylideneamino]imidazole-4-carboxamide = 5-[(5-phospho-1-deoxy-D-ribulos-1-ylimino)methylamino]-1-(5-phospho-beta-D-ribosyl)imidazole-4-carboxamide [RHEA:15469]
  Location: Cytoplasm
  Evidence for the pathway: by sequence model
Step 5 of 9: Imidazole glycerol phosphate synthase subunit HisF, gene hisF (BVU_3853), UniProt A6L6Z2, EC 4.3.2.10
  5-[(5-phospho-1-deoxy-D-ribulos-1-ylimino)methylamino]-1-(5-phospho-beta-D-ribosyl)imidazole-4-carboxamide + L-glutamine = D-erythro-1-(imidazol-4-yl)glycerol 3-phosphate + 5-amino-1-(5-phospho-beta-D-ribosyl)imidazole-4-carboxamide + L-glutamate + H(+) [RHEA:24793]
  Location: Cytoplasm
  Evidence for the pathway: by sequence model
Step 7 of 9: Histidinol-phosphate aminotransferase, gene hisC (BVU_2363), UniProt A6L2V8, EC 2.6.1.9
  L-histidinol phosphate + 2-oxoglutarate = 3-(imidazol-4-yl)-2-oxopropyl phosphate + L-glutamate [RHEA:23744]
  Cofactors: pyridoxal 5'-phosphate
  Evidence for the pathway: by sequence model
